Aromatic-Oxoacids (cpd22394) in ModelSEED biochemistry

formula C2O3R, charge -1; SMILES *C(=O)C(=O)[O-]

Synonyms: an aromatic 2-oxo-acid

MetaCyc Aromatic-Oxoacids

Formed in:
- 2-Oxoglutarate + Aromatic-Amino-Acids <=> L-Glutamate + Aromatic-Oxoacids (rxn17654, EC 2.6.1.57)
- Glyoxalate + Aromatic-Amino-Acids <=> Glycine + Aromatic-Oxoacids (rxn17656, EC 2.6.1.60)